Interaction network of differentially expressed proteins between patients with pancreatic cancer and healthy controls, assessed by the Ingenuity Pathway Analysis software
Mass spectrometry-based iTRAQ analysis of serum markers in patients with pancreatic cancer. Kai Jia, et al. Oncol Lett. 2020 Jun;19(6):4106-4114. PMC7202281, F5

Interaction network of differentially expressed proteins between patients with pancreatic cancer and healthy controls, assessed by the Ingenuity Pathway Analysis software. Red shapes indicate upregulated proteins, and green shapes indicate downregulated proteins.

Automatic matches of the figure's words to Homo sapiens gene names (unchecked): FLT4, VGF, FGG, ENG, ATM, TGFB1, TOP2A, AR, IGLL1, LBR, APAF1, IGFBP4, TUBA1B, S100A6, TRAP1
